Reaction: H+ + NADPH + 4,4'-Diphosphopantethine <-> NADP+ + 2 4'-Phosphopantetheine (SABIO-RK)

Staphylococcus aureus: CoA-disulfide reductase (EC 1.8.1.14), cdr (O52582). Source: Coenzyme A disulfide reductase, the primary low molecular weight disulfide reductase from Staphylococcus aureus. Purification and characterization of the native enzyme (PMID 9488707).
  4,4'-Diphosphopantethine + H+ + NADPH => NADP+ + 4'-Phosphopantetheine; rate law Michaelis-Menten; pH 7.8, 37 °C; kcat 540 ± 40 s^-1, kcat/Km(4,4'-Diphosphopantethine) 3.3e+06 ± 4e+05 M^-1 s^-1, concentration(NADPH) 0.0002 M, Km(4,4'-Diphosphopantethine) 8e-05 ± 1e-05 M, concentration(unknown compound) 2e-09 to 1e-08 M, concentration(4,4'-Diphosphopantethine) 2e-06 to 0.002 M